MNXR160088: O-antigen group O:65 polymerase for a short O antigen length (11-17 repeat units)

Reaction: Periplasmic O antigen group O:65 polysaccharide with a short chain length (15 repeat units) (MNXM1092396) + 4 undecaprenyl diphosphate (MNXM1364680) = 5 Cytoplasmic O antigen group O:65 repeat unit on undecaprenyl diphosphate carrier (MNXM1094387)
Not balanced or not checked.
Compounds:
- Periplasmic O antigen group O:65 polysaccharide with a short chain length (15 repeat units) (MNXM1092396; biggM:OA65_ST)
- undecaprenyl diphosphate (MNXM1364680; chebi:53042), C55H92O7P2, charge 0, SMILES CC(C)=CCCC(C)=CCCC(C)=CCCC(C)=CCCC(C)=CCCC(C)=CCCC(C)=CCCC(C)=CCCC(C)=CCCC(C)=CCCC(C)=CCOP(=O)(O)OP(=O)(O)O
- Cytoplasmic O antigen group O:65 repeat unit on undecaprenyl diphosphate carrier (MNXM1094387; biggM:udcdpglcnac_b1_4_glcnac_a1_3_man_b1_4_man)

The same reaction in each source database:
- BiGG OA65PST (O-antigen group O:65 polymerase for a short O antigen length (11-17 repeat units)): 4 Undecaprenyl diphosphate + Periplasmic O antigen group O:65 polysaccharide with a short chain length (15 repeat units) = 5 Cytoplasmic O antigen group O:65 repeat unit on undecaprenyl diphosphate carrier
